Organism: Homo sapiens

Receptors in cell-cell communication lists:
1. CDH5 (Cadherin-5): listed by Cellinker (via LIANA)
2. TGFB1 (Transforming growth factor beta-1 proprotein): listed by HPMR (via LIANA); most lists have ligand and receptor the other way round
3. TGFB2 (Transforming growth factor beta-2 proprotein): listed by HPMR (via LIANA); most lists have ligand and receptor the other way round

Ligand: TGFBR2
Protein name: TGF-beta receptor type-2